Dscam2
Organism: Drosophila melanogaster
Protein name: Cell adhesion molecule Dscam2

Receptors in cell-cell communication lists:
Dscam2 (Cell adhesion molecule Dscam2): listed by FlyPhoneDB, FlyPhoneDB2; other; high rank; annotation